ZNF83 (zinc finger protein 83)
Signalling relations curated in SPIKE. Organism: Homo sapiens.

- Interacts with: PAK1 (Y2H) [PMID 20936779]; SMAD3 (Y2H) [PMID 15231748]; SMAD9 (Y2H) [PMID 15231748]